Relations of Homo sapiens OR4K17 in Comparative Toxicogenomics Database, through Pathway Commons
This database curates links between chemicals and genes. Its gene-to-gene pairs are inferred by rule, often only because both genes are linked to the same chemical, so the cited papers may not show a direct effect.

OR4K17 is affected by CGP 52608 [PMID 28238834]; Resveratrol [PMID 23557933]; benzo[a]pyrene [PMID 27901495].
OR4K17 is in a complex with RORA.